AT1G68710, putative phospholipid-transporting ATPase 9 (Arabidopsis thaliana)
============================================================

Lipid-related gene in the LIPID MAPS Proteome Database (LMP011219). Gene ID 843201. UniProt Q9SX33.

Synonyms: F24J5.6; F24J5_6
Alternate names: putative phospholipid-transporting ATPase 9
EC Number: 3.6.3.1
Catalytic Activity: ATP + H(2)O + phospholipid(Side 1) = ADP + phosphate + phospholipid(Side 2).
Function: Involved in transport of phospholipids. {ECO:0000305}.
Similarity: Belongs to the cation transport ATPase (P-type) (TC 3.A.3) family. Type IV subfamily. {ECO:0000305}.
Subcellular Location: Membrane; Multi-pass membrane protein.
Reactome pathways: Ion channel transport; Ion transport by P-type ATPases; Transmembrane transport of small molecules
GO function: ATP binding (IEA); cation-transporting ATPase activity (IEA); magnesium ion binding (IEA); phospholipid-translocating ATPase activity (IEA)
GO component: integral component of membrane (IEA)
Domains: ATPase_P-typ_transduc_dom_A; Cation_transp_P_typ_ATPase; HAD-like domain; P-type ATPase, cytoplasmic domain N; P-type ATPase, phosphorylation site; P-type ATPase, subfamily IV